7,8-dihydroneopterin triphosphate biosynthesis in Oleidesulfovibrio alaskensis (strain ATCC BAA-1058 / DSM 17464 / G20) (Desulfovibrio alaskensis)

Class: Cofactor biosynthesis

Sub-pathway: 7,8-dihydroneopterin triphosphate from GTP
Step 1 of 1: GTP cyclohydrolase FolE2, gene folE2 (Dde_2957), UniProt Q30X45, EC 3.5.4.16
  GTP + H2O = 7,8-dihydroneopterin 3'-triphosphate + formate + H(+) [RHEA:17473]
  Evidence for the pathway: by sequence model
